MNXR175952: RXN-11183.c

Reaction: alpha-D-glucose (MNXM1105027) + (Z)-N-(sulfonatooxy)prop-2-enimidothioate (MNXM14349) + H(+) (MNXM1) = sinigrin (MNXM1371102) + H2O (WATER)
Mass and charge balanced.
Compounds:
- alpha-D-glucose (MNXM1105027; chebi:17925), C6H12O6, charge 0, SMILES OC[C@H]1O[C@H](O)[C@H](O)[C@@H](O)[C@@H]1O
- (Z)-N-(sulfonatooxy)prop-2-enimidothioate (MNXM14349; chebi:183062), C4H5NO4S2, charge -2, SMILES C=CC/C([S-])=N/OS(=O)(=O)[O-]
- H(+) (MNXM1; mnx:PROTON), H, charge 1, SMILES [H+]
- sinigrin (MNXM1371102; chebi:9162), C10H16NO9S2, charge -1, SMILES C=CC/C(=N/OS(=O)(=O)[O-])S[C@@H]1O[C@H](CO)[C@@H](O)[C@H](O)[C@H]1O
- H2O (WATER; mnx:WATER), H2O, charge 0, SMILES [H]O[H]
EC numbers: 3.2.1.147 (thioglucosidase)

The same reaction in each source database:
- ModelSEED rxn21468 (RXN-11183.c): H2O + Sinigrin = H+ + alpha-D-Glucose + 2-propenyl-thiohydroximate-O-sulfate
- ModelSEED rxn37705 (RXN-11183.r): H2O + Sinigrin = H+ + alpha-D-Glucose + 2-propenyl-thiohydroximate-O-sulfate
